L-proline biosynthesis in Streptomyces coelicolor (strain ATCC BAA-471 / A3(2) / M145)

Class: Amino-acid biosynthesis

Sub-pathway: L-glutamate 5-semialdehyde from L-glutamate
Step 1 of 2: Glutamate 5-kinase, gene proB (SCO2587), UniProt Q9RDJ9, EC 2.7.2.11
  L-glutamate + ATP = L-glutamyl 5-phosphate + ADP [RHEA:14877]
  Location: Cytoplasm
  Evidence for the pathway: by sequence model
Step 2 of 2: Gamma-glutamyl phosphate reductase, gene proA (SCO2585), UniProt Q9RDK1, EC 1.2.1.41
  L-glutamate 5-semialdehyde + phosphate + NADP(+) = L-glutamyl 5-phosphate + NADPH + H(+) [RHEA:19541]
  Location: Cytoplasm
  Evidence for the pathway: by sequence model
